# Rhodopsin <=> 11-cis-Retinal
KEGG reaction R02904

[Equation]
Rhodopsin <=> 11-cis-Retinal

[Compounds]
  Rhodopsin (C00778, C20H28R)
  11-cis-Retinal (C02110, C20H28O)

[Pathways]
  Retinol metabolism (map00830)

[Comment]
  incomplete reaction
